One subsystem of iECDH10B_1368, a genome-scale metabolic model of Escherichia coli str. K-12 substr. DH10B: 384 reactions.

Boundary reactions, extracellular space, leaves the system: L-Arginine; Aerobactin; Aerobactin minus Fe3; L-Ascorbate; Arsenite; L-Asparagine; L-Aspartate; N-Acetyl-D-glucosamine(anhydrous)N-Acetylmuramic acid; Biotin; L-Arabinose; Arbutin; Butyrate (n-C4:0); D-Galactose; Butanesulfonate; Beta D-Galactose; Alpha-D-Galactose 1-phosphate; (R)-Propane-1,2-diol; D-Galactarate; D-Galactonate; L-Galactonate; (S)-Propane-1,2-diol; Galactitol; Cobinamide; D-Galacturonate; D-Glucosamine; D-Glucosamine 6-phosphate; Gamma-butyrobetaine; GDP; D-Gluconate; D-Glucarate; D-Glucuronate; 1,4-alpha-D-glucan; 1,5-Diaminopentane; 2',3'-Cyclic AMP; 2',3'-Cyclic CMP; 2',3'-Cyclic GMP; 2',3'-Cyclic UMP; 2,3-diaminopropionate; Meso-2,6-Diaminoheptanedioate; 2-Dehydro-3-deoxy-D-gluconate; 3,4-Dihydroxyphenylacetaldehyde; 3 AMP; 3 CMP; Guanosine 3 phosphate; D-Glucuronate 1-phosphate; L-Glutamine; L-Glutamate; Glycine; 3-hydroxycinnamic acid; 3-Hydroxypropanoate; 3-(3-hydroxy-phenyl)propionate; D-Glyceraldehyde; Glycine betaine; Glycerol; (R)-Glycerate; 3 UMP; 4-Aminobutanoate; Cadmium; 4-Hydroxyphenylacetaldehyde; Glycerol 2-phosphate; Glycerol 3-phosphate; Glycolate; GMP; 5-Dehydro-D-gluconate; 5-Methylthio-D-ribose; L-alanine-D-glutamate; L-alanine-D-glutamate-meso-2,6-diaminoheptanedioate; L-alanine-D-glutamate-meso-2,6-diaminoheptanedioate-D-alanine; Guanosine; Oxidized glutathione; Cys Gly; Reduced glutathione; GTP; L-alanine-L-glutamate; Acetate; Acetoacetate; Guanine; Acetaldehyde; Choline; N-Acetyl-D-galactosamine; Hydrogen; Hydrogen peroxide; N-Acetyl-D-galactosamine 1-phosphate; N,N'-diacetylchitobiose; N-Acetyl-D-glucosamine; Hydrogen sulfide; Hepta-acylated core oligosaccharide lipid A (E. coli); N-Acetyl-D-glucosamine 1-phosphate; Hepta-acylated KDO(2)-lipid (A); N-Acetyl-D-mannosamine; Citrate; N-Acetylmuramate; Hexadecanoate (n-C16:0); Hexadecenoate (n-C16:1); N-Acetylneuraminate; 4-Amino-4-deoxy-L-arabinose modified core oligosaccharide lipid A; O-Acetyl-L-serine; Mercury charged 2; L-Histidine; L-Homoserine; Hexanoate (n-C6:0); Adenine; Adenosine; Hypoxanthine; L-Idonate; Adenosylcobalamin; Silver; Agmatine; L-Isoleucine; Chloramphenicol; IMP; Indole; 2-Oxoglutarate; Beta-Alanine; Myo-Inositol; D-Alanine; CMP; L-Alanine; Inosine; Isethionic acid; D-Alanyl-D-alanine; D-Allose; Allantoin; KDO(2)-lipid IV(A); D-Lactate; AMP; Core oligosaccharide lipid A; L-Lactate; Core oligosaccharide lipid A diphosphate; Lactose; KDO(2)-lipid (A); Cold adapted KDO(2)-lipid (A); Lipoate; Minocycline; Myo-Inositol hexakisphosphate; S-Methyl-L-methionine; L-Lysine; Coprogen; L-Lyxose; D-Mannitol; D-Malate; Methanesulfonate; Coprogen unloaded (no Fe(III)); Nitrous oxide; L-Malate; Maltose; L-Carnitine; Maltohexaose; Maltopentaose; D-Carnitine.
Boundary reactions, extracellular space, leaves the system: Maltotriose; Maltotetraose; NMN; D-Mannose; Cytosine; D-Mannose 6-phosphate; 2(alpha-D-Mannosyl)-D-glycerate; Nitric oxide; Nitrite; Nitrate; Novobiocin; (O16 antigen)x4 core oligosaccharide lipid A; Melibiose; Methanol; D-Methionine; L-Methionine; Superoxide anion; Cu+; Octadecanoate (n-C18:0); Octadecenoate (n-C18:1); Octanoate (n-C8:0); Ornithine; L-methionine-R-sulfoxide; L-Methionine Sulfoxide; Tyramine; Orotate; Phenylacetaldehyde; L-Tyrosine; Hydrogen cyanide; Phosphotyrosine; UDP-N-acetyl-D-glucosamine; Phenethylamine; L-Phenylalanine; Protoheme; UDP-N-acetyl-D-galactosamine; UDPglucose; (R)-Pantothenate; Cyanate; Propionate (n-C3:0); UDPgalactose; UDP-D-glucuronate; UMP; Propanal; Uracil; Phenylpropanoate; Phosphonate; L-Proline; L-Prolinylglycine; Urea; Uridine; L-Valine; Psicoselysine; D-Cysteine; O-Phospho-L-serine; Putrescine; Pyridoxamine; Xanthine; Xanthosine 5'-phosphate; Xanthosine; D-Xylose; Pyridoxal; L-Cysteine; Pyridoxine; Pyruvate; L-Xylulose; Quinate; Cytidine; Alpha-D-Ribose 5-phosphate; Rifampin; D-Ribose; L-Rhamnose; Deoxyadenosine; D-Sorbitol; D-Serine; L-Serine; Shikimate; Sulfur dioxide; Sulfite; Spermidine; DAMP; Succinate; Sucrose; Sulfoacetate; D-tartrate; Decanoate (n-C10:0); L-tartrate; Taurine; Thiocyanate; DCMP; Thiamin; L-Threonine; L-Threonine O-3-phosphate; Thymine; Thymidine; Trimethylamine; Trimethylamine N-oxide; Deoxycytidine; Trehalose; L-Tryptophan; Dodecanoate (n-C12:0); Thiosulfate; Tetradecanoate (n-C14:0); Tetradecenoate (n-C14:1); DGMP; Tetracycline; Deoxyguanosine; Dihydroxyacetone; DIMP C10H12N4O7P; Deoxyinosine; Dimethyl sulfide; Dimethyl sulfoxide; Dopamine; Doxorubicin; DTMP; DUMP; Deoxyuridine; (enterobacterial common antigen)x4 core oligosaccharide lipid A; Phosphoethanolamine KDO(2)-lipid (A); Enterochelin; Ethanolamine; Ethanesulfonate; Ethanol; D-Fructose 6-phosphate; Formaldehyde; Fe(III)dicitrate; Ferric 2,3-dihydroxybenzoylserine; Fe(III)hydroxamate; Fe(III)hydoxamate, unloaded; Ferrichrome; Ferrichrome minus Fe(III); Fe-enterobactin; Generic ferrioxamine-Fe-III; Ferroxamine minus Fe(3); Formate; D-Fructose; Fructoselysine; D-Fructuronate; L-Fucose; Fumarate; Fusidic acid; D-Glucose 1-phosphate; Sn-Glycero-3-phosphocholine; Sn-Glycero-3-phosphoethanolamine; Glycerophosphoglycerol; Sn-Glycero-3-phospho-1-inositol; Glycerophosphoserine; D-Glucose 6-phosphate; 3-Phospho-D-glycerate; Salmochelin-S4; D-Tagatose.
Boundary reactions, extracellular space, leaves the system: Oxaloacetate; Salmochelin-S2-Fe-III; L Cystine; 2-3-dihydroxybenzoylserine trimer-Fe-III; 4-Hydroxyphenylacetate; 4-Aminobenzoate; Deoxyribose; Cis-Aconitate; Ferrioxamine-B-fe; Salmochelin-S4-Fe-III; D-Glycerate 2-phosphate; Ferrioxamine-B; Tricarballylate; Trithionate; Formamide; Membrane LPS mixture; Salmochelin-SX; 4-Hydroxy-L-threonine; Ferrioxamine-E-fe; 2-Aminoethylphosphonate; Isocitrate; Ferrioxamine-E; Phosphoenolpyruvate; O-antigen-x20-core-oligosaccharide-lipid-A; Residual-atoms-of-reaction-DMBZIDSYN; 2-3-dihydroxybenzoylserine trimer; Tetrathionate; Salmochelin-S2; N Ribosylnicotinamide; Undecaprenyl diphosphate galactose-rhamnose-mannose-abequose; Aminoimidazole-riboside; 1-deoxy-D-xylulose; Ferrioxamine-G-fe; Undecaprenyl diphosphate galactose-rhamnose-mannose-abequose-acetyl; L-gulonate; Ferrioxamine-G; 3 Nitrotyramine; 6 Aminopenicillanic acid; Penicillin G; Phenylacetic acid; Salicin; D Galactosamine; Diacetyl C4H6O2; Raffinose; Cellobiose; R R 2 3 Butanediol C4H10O2; Ribitol; D Arabinose; Benzoate; 1,3-Propanediol; D-Arabitol; Iron; KO-KDO-LIPID A; 3 Hydroxyphenylacetic acid; O6 antigen x4 core oligosaccharide lipid A; 4 Hydroxyphenylacetic acid.
Boundary reactions, extracellular space, both ways: Calcium; D-Glucose; Cob(I)alamin; H+; H2O; Chloride; CO2; Potassium; Co2+; L-Leucine; Magnesium; Manganese; Molybdate; Sodium; Nicotinate; Ammonium; Nickel; O2; Copper; Phosphate; Zinc; Selenate; Selenite; Sulfate; Tungstate; Fe2+; Iron (Fe3+).
Boundary reactions, extracellular space, closed by default: Chitobiose.

Subsystem: Extracellular exchange